# yonT to yonV operon

Organism: Bacillus subtilis 168
Source: SubtiWiki

Genes in order:
1. yonT (BSU_21000): toxin
2. yoyJ (BSU_20999): toxin
3. yonU (BSU_20990): unknown
4. yonV (BSU_20980): unknown

Antisense rna: SR6
